A biochemical reaction

## Equation
L-Cysteate <=> Taurine + CO2

## Compounds
CO2 (C00011, CO2)
Taurine (C00245, C2H7NO3S)
L-Cysteate (C00506, C3H7NO5S)

## Substrate-product pairs
Taurine / L-Cysteate (RC00299)

## Pathways
Taurine and hypotaurine metabolism (map00430)
Metabolic pathways (map01100)

Name of this reaction: 3-sulfo-L-alanine carboxy-lyase (taurine-forming)
KEGG reaction R01682

## Enzymes
L-cysteate decarboxylase (EC 4.1.1.122)
glutamate decarboxylase (EC 4.1.1.15)
sulfinoalanine decarboxylase (EC 4.1.1.29)

## Orthologs
glutamate decarboxylase (gadB, gadA, K01580): human GAD1, GAD2; budding yeast GAD1; Arabidopsis GAD2, GAD3, GAD4, GAD5, GAD; E. coli gadB, gadA
sulfinoalanine decarboxylase / aspartate 1-decarboxylase (GADL1, CSAD, K18966): human GADL1, CSAD

## Cross-references
RHEA: 25224
